Reaction: NAD(P) + homogentisate + H2O = NAD(P)H + 4-hydroxyphenylacetate + O2
Not balanced or not checked.

The same reaction in each source database:
- MetaCyc: (4-hydroxyphenyl)acetate + dioxygen + NAD(P)H + H+ => homogentisate + H2O + NAD(P)+
- ModelSEED: O2 + H+ + 4-Hydroxyphenylacetate + NADH-P-OR-NOP = H2O + Homogentisate + NAD-P-OR-NOP

Names: 4-hydroxyphenylacetate 1-monooxygenase; 1.14.13.18-RXN.c; 4-HPA 1-hydroxylase; 4-hydroxyphenylacetate 1-hydroxylase; 4-hydroxyphenylacetate,NAD(P)H:oxygen oxidoreductase (1-hydroxylating); 4-hydroxyphenylacetic 1-hydroxylase
EC numbers: 1.14.13.18 (4-hydroxyphenylacetate 1-monooxygenase)
Source identifiers: MetaCyc 1.14.13.18-RXN, ModelSEED rxn17078
MetaNetX MNXR139905
